acetan biosynthesis in Streptomyces coelicolor A3(2)
Subsystem of Sco-GEM, a genome-scale metabolic model of Streptomyces coelicolor A3(2). It holds 1 reaction and 1 gene.
The model file names no subsystems; reactions are grouped by the subsystem or pathway that their identifiers have in BiGG, VMH, KEGG or MetaCyc, so a group may be only a fragment of its pathway.

reaction | equation | compartment | EC | gene rule | PMID
GMGGDCAP: beta-D-glucoronate-(1,2)-alpha-D-mannosyl-(1,3)-beta-D-glucosyl-(1,4)-alpha-D-glucosyl-diphosphoundecaprenol glucosyltransferase | beta-D-GlcA-(1rarr2)-alpha-D-Man-(1rarr3)-beta-D-Glc-(1rarr4)-alpha-D-Glc-1-diphospho-ditrans,octacis-undecaprenol + UDPglucose => alpha-D-glucosyl-(1,2)-beta-D-glucuronate-(1,2)-alpha-D-mannosyl-(1,3)-beta-D-glucosyl-(1,4)-alpha-D-glucosyl-diphosphoundecaprenol + H+ + UDP | cytoplasm | - | G_SCO5681 | -